Regulon: Caur_3448 regulon
Species: Chloroflexus sp. Y-400-fl
Database: RegPrecise 3
Biological process: Sugar utilization
Regulator family: LacI
Regulator locus tag: Chy400_3712
Regulog: Caur_3448 - Chloroflexia
Regulator type: Transcription factor
Regulation mode: repressor
Size: 2 genes in 1 operons
Method: comparative genomics reconstruction; positions are relative to the first gene's start codon

Regulated operons:
Operon Caur_3448-ggtA
  Sites: CCACTTAATCGATTAACCGC at -50 (score 6); CCGCTTAATCGTTTAACTAA at -34 (score 5.5)
  Caur_3448 (Chy400_3712): Hypothetical sugar utilization transcriptional regulator , LacI family
  ggtA (Chy400_3713): Multiple sugar ABC transporter, ATP-binding protein, orthologs of ggtA-Synechocystis
